CCNE1+CDK2
Organism: Homo sapiens
Identifier: complex of P24864_P24941

Regulation collected from pathway and interaction resources:
1. Signalling regulators without a cited paper, each inhibits CCNE1+CDK2: CDKN1A, CDKN1B [KEGG-MEDICUS]

Intercellular roles and location: intracellular